An integrated signaling network coordinates the Gram-positive bacterial response to cell wall-active antibiotics
Regulation of virulence and antibiotic resistance in Gram-positive microbes in response to cell wall-active antibiotics. Jessica J. Evans, et al. Curr Opin Infect Dis. ;32(3):217-222. PMC6652212, F1

The response to cell wall-active antibiotics involves multiple sensory systems including TCS systems, PASTA kinases and the Spx stress regulon. (A) One of more TCS systems comprise the CWSS. A TCS histidine kinase responds to cell wall stress by autophosphorylation and subsequent transphosphorylation of its response regulator. A third TCS component can act as an activator, or repressor, in regulating TCS signaling. (B) PASTA kinase signaling occurs by direct recognition of antibiotics or, alternatively, by responding to cell wall stress. PASTA kinase activation contributes to modulation of several cellular functions including cell wall biosynthesis, metabolism and virulence by acting on global regulators. (C) The Spx pathway responds to independent stresses. Under no-stress conditions, Spx is bound by YjbH and targeted for degradation. Disulfide stress increases Spx levels and oxidizes Spx to control activation of gene expression. In contrast, antibiotic stress increases Spx, in a manner dependent upon σM, and YirB sequesters YjbH allowing a reduced form of Spx to activate target gene expression. TrfA is induced by Spx during antibiotic stress and serves as a proteasome adapter for recognition of SsrA-tagged substrates. Notably, cross-talk exists among PASTA kinases and TCS systems and between the Spx and TCS systems, coordinating activities of the antibiotic response. Dashed boxes indicated degraded protein.

Automatic matches of the figure's words to Homo sapiens gene names (unchecked): SLC45A1, SPX, TCOF1, ARSL, ERVK-8, ERVK-10, ERVK-9, ERVK-21, ERVK-18, ERVK-25, ERVK-24, ERVK-19
